Reaction: Lecithin + H2O = (5Z,8Z,11Z,14Z)-eicosatetraenoate + 2-Lysolecithin
Not balanced or not checked.
Compounds:
- Lecithin (MNXM1107699; seedM:cpd11624), C10H18NO8P*2, charge 0, SMILES [*]C(=O)OCC(COP(=O)([O-])OCC[N+](C)(C)C)OC([*])=O
- H2O (WATER; mnx:WATER), H2O, charge 0, SMILES [H]O[H]
- (5Z,8Z,11Z,14Z)-eicosatetraenoate (MNXM1107770; chebi:32395), C20H31O2, charge -1, SMILES CCCCC/C=C\C/C=C\C/C=C\C/C=C\CCCC(=O)[O-]
- 2-Lysolecithin (MNXM1108000; seedM:cpd02601), C9H19NO7P*, charge 0, SMILES [*]C(=O)OCC(O)COP(=O)([O-])OCC[N+](C)(C)C

The same reaction in each source database:
- ModelSEED: H2O + Lecithin = Arachidonate + 2-Lysolecithin

Names: Phosphatidylcholine 2-acylhydrolase; R01317; phospholipase A2
EC numbers: 3.1.1.4 (phospholipase A2)
Source identifiers: ModelSEED rxn13951
MetaNetX MNXR147229
